Relations of Homo sapiens ZPBP in Comparative Toxicogenomics Database, through Pathway Commons
Pathway Commons computed the links between genes from records about chemicals. Many just mean that two genes share a chemical or a treatment in the cited papers.

ZPBP is affected by CGP 52608 [PMID 28238834]; arsenite(3-) [PMID 23974009]; benzo[a]pyrene [PMID 27901495]; pentanal [PMID 26079696]; propanal [PMID 26079696]; silicon dioxide [PMID 25895662]; sodium arsenite [PMID 28589171].
ZPBP is in a complex with RORA.